A KEGG ortholog group

[Pathways]
- Nonribosomal peptide structures (map01054)

[Functional classification]
- KEGG Orthology (KO) > Brite Hierarchies > Protein families: metabolism > Polyketide biosynthesis proteins
- Polyketide biosynthesis proteins > Polyketide tailoring proteins > Others

Name of this ortholog: colibactin biosynthesis thioesterase
KEGG ortholog K26570
Symbol: clbQ

[Cross-references]
- COG: COG3208

[References]
- Nougayrede JP et al. Escherichia coli induces DNA double-strand breaks in eukaryotic cells. Science 313:848-51 (2006) PMID:16902142
- Tang JW et al. Biosynthesis and bioactivities of microbial genotoxin colibactins. Nat Prod Rep 39:991-1014 (2022) PMID:35288725
